Organism: Homo sapiens

## Subunits
Cullin-1 (CUL1, UniProt Q13616). Core component of multiple cullin-RING-based SCF (SKP1-CUL1-F-box protein) E3 ubiquitin-protein ligase complexes, which mediate the ubiquitination of proteins involved in cell cycle progression, signal transduction and transcription. In the SCF complex, serves as a rigid scaffold that organizes the SKP1-F-box protein and RBX1 subunits. May contribute to catalysis through positioning of the substrate and the ubiquitin-conjugating enzyme. The E3 ubiquitin-protein ligase activity of the complex is dependent on the neddylation of the cullin subunit and exchange of the substrate recognition component is mediated by TIP120A/CAND1. The functional specificity of the SCF complex depends on the F-box protein as substrate recognition component. SCF(BTRC) and SCF(FBXW11) direct ubiquitination of CTNNB1 and participate in Wnt signaling. SCF(FBXW11) directs ubiquitination of phosphorylated NFKBIA. SCF(BTRC) directs ubiquitination of NFKBIB, NFKBIE, ATF4, SMAD3, SMAD4, CDC25A, FBXO5 and probably NFKB2. SCF(SKP2) directs ubiquitination of phosphorylated CDKN1B/p27kip and is involved in regulation of G1/S transition. SCF(SKP2) directs ubiquitination of ORC1, CDT1, RBL2, ELF4, CDKN1A, RAG2, FOXO1A, and probably MYC and TAL1. SCF(FBXW7) directs ubiquitination of cyclin E, NOTCH1 released notch intracellular domain (NICD), and probably PSEN1. SCF(FBXW2) directs ubiquitination of GCM1. SCF(FBXO32) directs ubiquitination of MYOD1. SCF(FBXO7) directs ubiquitination of BIRC2 and DLGAP5. SCF(FBXO33) directs ubiquitination of YBX1. SCF(FBXO1) directs ubiquitination of BCL6 and DTL but does not seem to direct ubiquitination of TP53. SCF(BTRC) mediates the ubiquitination of NFKBIA at 'Lys-21' and 'Lys-22'; the degradation frees the associated NFKB1-RELA dimer to translocate into the nucleus and to activate transcription. SCF(CCNF) directs ubiquitination of CCP110. SCF(FBXL3) and SCF(FBXL21) direct ubiquitination of CRY1 and CRY2. SCF(FBXO9) direct ubiquitination of TTI1 and TELO2. SCF(FBXO10) directs ubiquitination of BCL2.
F-box only protein 18 (FBXO18, UniProt Q8NFZ0), EC 3.6.4.12. DNA-dependent ATPase. Unwinds double-stranded DNA in a 3' to 5' direction. Probably recognizes and binds to some phosphorylated proteins and promotes their ubiquitination and degradation.
E3 ubiquitin-protein ligase RBX1 (RBX1, UniProt P62877), EC 6.3.2.-. E3 ubiquitin ligase component of multiple cullin-RING-based E3 ubiquitin-protein ligase complexes which mediate the ubiquitination and subsequent proteasomal degradation of target proteins, including proteins involved in cell cycle progression, signal transduction, transcription and transcription-coupled nucleotide excision repair. The functional specificity of the E3 ubiquitin-protein ligase complexes depends on the variable substrate recognition components. As a component of the CSA complex promotes the ubiquitination of ERCC6 resulting in proteasomal degradation. Through the RING-type zinc finger, seems to recruit the E2 ubiquitination enzyme, like CDC34, to the complex and brings it into close proximity to the substrate. Probably also stimulates CDC34 autoubiquitination. May be required for histone H3 and histone H4 ubiquitination in response to ultraviolet and for subsequent DNA repair. Promotes the neddylation of CUL1, CUL2, CUL4 and CUL4 via its interaction with UBE2M. Involved in the ubiquitination of KEAP1, ENC1 and KLHL41. In concert with ATF2 and CUL3, promotes degradation of KAT5 thereby attenuating its ability to acetylate and activate ATM.
S-phase kinase-associated protein 1 (SKP1, UniProt P63208). Essential component of the SCF (SKP1-CUL1-F-box protein) ubiquitin ligase complex, which mediates the ubiquitination of proteins involved in cell cycle progression, signal transduction and transcription. In the SCF complex, serves as an adapter that links the F-box protein to CUL1. The functional specificity of the SCF complex depends on the F-box protein as substrate recognition component. SCF(BTRC) and SCF(FBXW11) direct ubiquitination of CTNNB1 and participate in Wnt signaling. SCF(FBXW11) directs ubiquitination of phosphorylated NFKBIA. SCF(BTRC) directs ubiquitination of NFKBIB, NFKBIE, ATF4, SMAD3, SMAD4, CDC25A, FBXO5 and probably NFKB2. SCF(SKP2) directs ubiquitination of phosphorylated CDKN1B/p27kip and is involved in regulation of G1/S transition. SCF(SKP2) directs ubiquitination of ORC1, CDT1, RBL2, ELF4, CDKN1A, RAG2, FOXO1A, and probably MYC and TAL1. SCF(FBXW7) directs ubiquitination of cyclin E, NOTCH1 released notch intracellular domain (NICD), and probably PSEN1. SCF(FBXW2) directs ubiquitination of GCM1. SCF(FBXO32) directs ubiquitination of MYOD1. SCF(FBXO7) directs ubiquitination of BIRC2 and DLGAP5. SCF(FBXO33) directs ubiquitination of YBX1. SCF(FBXO11) directs ubiquitination of BCL6 and DTL but does not seem to direct ubiquitination of TP53. SCF(BTRC) mediates the ubiquitination of NFKBIA at 'Lys-21' and 'Lys-22'; the degradation frees the associated NFKB1-RELA dimer to translocate into the nucleus and to activate transcription. SCF(CCNF) directs ubiquitination of CCP110. SCF(FBXL3) and SCF(FBXL21) direct ubiquitination of CRY1 and CRY2. SCF(FBXO9) direct ubiquitination of TTI1 and TELO2. SCF(FBXO10) direct ubiquitination of BCL2.

Enzyme or complex: Ubiquitin E3 ligase (FBXO18, SKP1A, CUL1, RBX1)